Organism: Homo sapiens (part 1 of 2)

Steps, following the curated links (steps without a link are placed after those that make their inputs), 39 in all:

(1) ATM phosphorylates NBN
DNA DSBs:MRN:p-S1981,Ac-K3016-ATM:KAT5 + ATP → ADP + DNA DSB:p-MRN:p-S1981,Ac-K3016-ATM:KAT5
Takes place in: nucleoplasm
Catalysed by: DNA DSBs:MRN:p-S1981,Ac-K3016-ATM:KAT5, protein serine/threonine kinase activity (active unit: p-S1981,Ac-K3016-ATM) (EC 2.7.11.-)
NSB1 (NBN) is a component of the MRN (MRE11:RAD50:NBN) complex which acts early in homologous recombination repair (HRR) during recognition and resection of double-strand breaks (DSBs). ATM-mediated phosphorylation of NBN at serine residue S343 is required for activation of the S-phase checkpoint in response to ionizing radiation (IR), ATM-dependent activation of CHK2 and cell survival after exposure to IR (Lim et al. 2000, Gatei et al. 2000, Lee and Paull 2004). The phosphorylation of NBN by ATM may be enhanced by the presence of BRCA1 (Foray et al. 2003).
Where:
  DNA DSBs:MRN:p-S1981,Ac-K3016-ATM:KAT5 = complex of KAT5, p-S1981,Ac-K3016-ATM, DNA DSBs:MRN
  p-S1981,Ac-K3016-ATM: with O-phospho-L-serine at 1981, N6-acetyl-L-lysine at 3016
  DNA DSBs:MRN = complex of DNA double-strand break ends, MRN
  MRN = complex of MRE11A, NBN, RAD50
  DNA DSB:p-MRN:p-S1981,Ac-K3016-ATM:KAT5 = complex of KAT5, DNA DSBs:p-MRN, p-S1981,Ac-K3016-ATM
  DNA DSBs:p-MRN = complex of DNA double-strand break ends, p-MRN
  p-MRN = complex of MRE11A, p-S343-NBN, RAD50
  p-S343-NBN: with O-phospho-L-serine at 343
PMID: 10802669, 12773400, 15064416, 10766245, 12861053
Follows, from another pathway: MRN activates ATM
Leads to: step 3

(2) WICH phosphorylates H2AFX on Y142
H2AFX-Nucleosome + ATP → ADP + p-Y142-H2AFX-Nucleosome
Takes place in: nucleoplasm
Catalysed by: WICH, protein tyrosine kinase activity (EC 2.7.10.2)
Under basal conditions, histone H2AFX (H2AX) is phosphorylated on tyrosine residue Y142 by the WICH complex composed of BAZ1B (WSTF) and SMARCA5 (SNF2H) (Xiao et al. 2009).
Where:
  H2AFX-Nucleosome = complex of 2 HIST1H4 (H4C1), 2 Histone H2B, 2 H2AFX (H2AX), 2 HIST3H3 (H3-4)
  Histone H2B = any of HIST1H2BK, HIST3H2BB, HIST1H2BA (H2BC1), HIST1H2BC (H2BC4), HIST1H2BD (H2BC5), HIST1H2BL, HIST1H2BN, HIST1H2BM, HIST1H2BB (H2BC3), HIST1H2BH (H2BC9), HIST1H2BO, HIST2H2BE, HIST1H2BJ, H2BFS (H2BC12L)
  p-Y142-H2AFX-Nucleosome = complex of 2 HIST1H4 (H4C1), 2 p-Y143-H2AFX (H2AX), 2 Histone H2B, 2 HIST3H3 (H3-4)
  p-Y143-H2AFX (H2AX): with O4'-phospho-L-tyrosine at 143
  WICH = complex of BAZ1B, SMARCA5
PMID: 19092802
Leads to: step 3

(3) ATM recognizes H2AFX-Nucleosomes
DNA DSB:p-MRN:p-S1981,Ac-K3016-ATM:KAT5 + p-Y142-H2AFX-Nucleosome → DNA DSBs:p-MRN:p-S-1981,Ac-K3016-ATM:KAT5:p-Y142-H2AFX-Nucleosome
Takes place in: nucleoplasm
H2AFX (also known as H2AX) is a variant of histone H2A and is present in a portion of nucleosomes. While H2AFX-containing nucleosomes (H2AFX-nucleosomes) are not specifically recruited to the sites of DNA double-strand breaks (DSBs), ATM recognizes the carboxyl tails of H2AFX on H2AFX-nucleosomes in the vicinity of DSBs as a suitable phosphorylation substrate. The phosphorylated H2AFX (gamma-H2AX) plays a crucial role in the retention of DNA repair proteins at DSBs, manifested in the formation of ionizing radiation-induced foci (Paull et al. 2000, Celeste et al. 2002, Redon et al. 2002, Celeste et al. 2003, Fernandez-Capetillo et al. 2004).
Where:
  DNA DSBs:p-MRN:p-S-1981,Ac-K3016-ATM:KAT5:p-Y142-H2AFX-Nucleosome = complex of DNA DSB:p-MRN:p-S1981,Ac-K3016-ATM:KAT5, p-Y142-H2AFX-Nucleosome
PMID: 11934988, 11893489, 10959836, 15279782, 12792649
Leads to: step 4

(4) ATM phosphorylates histone H2AFX on S139 at DNA DSBs
ATP + DNA DSBs:p-MRN:p-S-1981,Ac-K3016-ATM:KAT5:p-Y142-H2AFX-Nucleosome → ADP + DNA DSBs:p-MRN:p-S1981,Ac-K3016-ATM:KAT5:p-S139,Y142-H2AFX-Nucleosome
Takes place in: nucleoplasm
Catalysed by: DNA DSBs:p-MRN:p-S-1981,Ac-K3016-ATM:KAT5:p-Y142-H2AFX-Nucleosome, protein serine/threonine kinase activity (active unit: p-S1981,Ac-K3016-ATM) (EC 2.7.11.-)
ATM phosphorylates histone H2AFX (H2AX) on serine S139 within 1-3 minutes of double-strand break (DSB) formation, producing gamma-H2AX (gamma-H2AFX) (Rogakou et al.1998, Burma et al. 2001). Basal phosphorylation of H2AFX on tyrosine residue Y142 contributes to successful S139 phosphorylation and results in a transient diphosphorylated H2AFX (Cook et al. 2009). Gamma-H2AFX localizes to a region of about 2 Mbp surrounding the site of the DSB (Rogakou et al.1998), playing an essential role in the stable recruitment of other repair proteins and formation of ionizing radiation-induced foci (IRIF) at DSB sites (Paull et al. 2000, Celeste et al. 2002, Celeste et al. 2003, Stewart et al., 2003). Recruitment of MDC1 to gamma-H2AFX may be important for the sustained phosphorylation of H2AFX at DSBs (Stewart et al. 2003).
Where:
  DNA DSBs:p-MRN:p-S1981,Ac-K3016-ATM:KAT5:p-S139,Y142-H2AFX-Nucleosome = complex of p-S139,Y142-H2AFX-Nucleosome, DNA DSB:p-MRN:p-S1981,Ac-K3016-ATM:KAT5
  p-S139,Y142-H2AFX-Nucleosome = complex of 2 HIST1H4 (H4C1), 2 Histone H2B, 2 HIST3H3 (H3-4), 2 diphospho-H2AFX (H2AX)
  diphospho-H2AFX (H2AX): with O-phospho-L-serine at 140, O4'-phospho-L-tyrosine at 143
PMID: 11934988, 12607005, 10959836, 11571274, 9488723, 12792649, 19234442
Leads to: step 5, step 25

(5) ATM phosphorylates EYA1-4
EYA1-4 + ATP → ADP + p-EYA1-4
Takes place in: nucleoplasm
Catalysed by: DNA DSBs:p-MRN:p-S1981,Ac-K3016-ATM:KAT5:p-S139,Y142-H2AFX-Nucleosome, protein serine/threonine kinase activity (active unit: p-S1981,Ac-K3016-ATM) (EC 2.7.11.-)
EYA tyrosine protein phosphatases (EYA1, EYA2 and EYA3) play an important role in repair of DNA double-strand breaks (DSBs) (Cook et al. 2009, Krishnan et al. 2009). The role of EYA4 in the context of DNA damage has not been examined but is plausible based on sequence similarity. EYA3 is phosphorylated by activated ATM on serine residue S266 (labeled as S219 by Cook et al. 2009) and this phosphorylation is important for the catalytic activity of EYA3 (Cook et al. 2009). Although EYA1, EYA2 and EYA4 possess several sites that match the ATM consensus SQ/TQ sequence, their phosphorylation by ATM has not been examined
Where:
  EYA1-4 = any of EYA1, EYA2, EYA3, EYA4
  p-EYA1-4 = any of p-EYA3, p-EYA1, p-EYA2, p-EYA4
  p-EYA3: with O-phospho-L-serine
  p-EYA1: with phosphorylated residue
  p-EYA2: with phosphorylated residue
  p-EYA4: with phosphorylated residue
PMID: 19351884, 19234442
Leads to: step 6

(6) EYA1-4 dephosphorylates tyrosine Y142 of H2AFX
DNA DSBs:p-MRN:p-S1981,Ac-K3016-ATM:KAT5:p-S139,Y142-H2AFX-Nucleosome + H2O → DNA DSBs:p-MRN:p-S1981,Ac-K3016-ATM:KAT5:p-S139-H2AFX-Nucleosome + Pi
Takes place in: nucleoplasm
Catalysed by: p-EYA1-4, protein tyrosine phosphatase activity (EC 3.1.3.48)
In response to DNA damage, EYA tyrosine protein phosphatases (EYA1, EYA2, EYA3 and, by sequence similarity, EYA4) dephosphorylate tyrosine Y142 of H2AFX, which allows the progression of DNA repair (Cook et al. 2009, Krishnan et al. 2009). It is possible that different EYA proteins heterodimerize in different cell types - the existence of a functional EYA1:EYA3 heterodimer in human embryonic kidney 293 (HEK293) cells is likely (Cook et al. 2009).
MCPH1 recognizes and binds diphosphorylated H2AFX, but the exact biological role of this interaction has not been elucidated (Singh et al. 2012).
Where:
  DNA DSBs:p-MRN:p-S1981,Ac-K3016-ATM:KAT5:p-S139-H2AFX-Nucleosome = complex of DNA DSB:p-MRN:p-S1981,Ac-K3016-ATM:KAT5, p-S139-H2AFX-Nucleosome
  p-S139-H2AFX-Nucleosome = complex of 2 HIST1H4 (H4C1), 2 Histone H2B, 2 H2a/x (H2AX) {O-phospho-L-serine at 140}, 2 HIST3H3 (H3-4)
PMID: 19351884, 22908299, 19234442
Leads to: step 7

(7) MDC1 associates with gamma-H2AFX at nuclear foci
MDC1 homodimer + DNA DSBs:p-MRN:p-S1981,Ac-K3016-ATM:KAT5:p-S139-H2AFX-Nucleosome → DNA DSBs:p-MRN:p-S1981,Ac-K3016-ATM:KAT5:p-S139-H2AFX-Nucleosome:MDC1
Takes place in: nucleoplasm
Recruitment of MDC1 to nuclear foci (IRIF - ionizing radiation induced foci) is mediated by phosphorylated H2AFX (gamma-H2AX, gamma-H2AFX). Once bound, MDC1 promotes sustained phosphorylation of H2AFX by enhancing the interaction between ATM and H2AFX. The BRCT domain of MDC1 binds gamma-H2AFX, while the FHA domain of MDC1 interacts with ATM. Thus, ATM, H2AFX and MDC1 form a positive feedback loop that amplifies downstream ATM signaling and phosphorylation of other ATM targets (Goldberg et al. 2003, Stewart et al. 2003, Stucki et al. 2005, Lou et al. 2006). MDC1 also binds NBN (NBS1) component of the MRN complex, serving as a molecular linker between the MRN complex and the ATM-phosphorylated H2AFX. Although the initial recruitment of the MRN complex to DNA double-strand breaks (DSBs) and ATM-mediated phosphorylation of NBN do not depend on MDC1, MDC1 is necessary for the retention of the MRN complex at DSB sites (Lukas et al. 2004).
Where:
  MDC1 homodimer = complex of 2 MDC1
  DNA DSBs:p-MRN:p-S1981,Ac-K3016-ATM:KAT5:p-S139-H2AFX-Nucleosome:MDC1 = complex of MDC1 homodimer, DNA DSBs:p-MRN:p-S1981,Ac-K3016-ATM:KAT5:p-S139-H2AFX-Nucleosome
PMID: 16427009, 12607005, 12607003, 15201865, 16377563
Leads to: step 8

(8) ATM phosphorylates MDC1
DNA DSBs:p-MRN:p-S1981,Ac-K3016-ATM:KAT5:p-S139-H2AFX-Nucleosome:MDC1 + 10 ATP → 10 ADP + DNA DSBs:p-MRN:p-S1981,Ac-K3016-ATM:KAT5:p-S139-H2AFX-Nucleosome:p-5T-MDC1
Takes place in: nucleoplasm
Catalysed by: DNA DSBs:p-MRN:p-S1981,Ac-K3016-ATM:KAT5:p-S139-H2AFX-Nucleosome:MDC1, protein serine/threonine kinase activity (active unit: p-S1981,Ac-K3016-ATM) (EC 2.7.11.-)
The function of MDC1 in recruiting and retaining DNA repair proteins at the sites of DNA damage (Xu and Stern 2003, Stewart et al. 2003) is promoted by the ATM-mediated phosphorylation of MDC1 (Liu et al. 2012). Phosphorylation of MDC1 (NFBD1) by ATM at threonine residue T4 stabilizes otherwise unstable MDC1 homodimers by enabling in trans interaction of MDC1 FHA domains with phosphorylated N-terminal threonine residues (Goldberg et al. 2003, Liu et al. 2012). ATM also phosphorylates MDC1 on at least four threonine residues that match the consensus RNF8-binding sequence T-Q-X-F: T699, T719, T752, T765 (Kolas et al. 2007). Binding of the ubiquitin ligase RNF8 to ATM phosphorylated MDC1 is necessary for the recruitment of TP53BP1 and BRCA1 to DNA double-strand break (DSB) sites.
Where:
  DNA DSBs:p-MRN:p-S1981,Ac-K3016-ATM:KAT5:p-S139-H2AFX-Nucleosome:p-5T-MDC1 = complex of p-5T-MDC1 homodimer, DNA DSBs:p-MRN:p-S1981,Ac-K3016-ATM:KAT5:p-S139-H2AFX-Nucleosome
  p-5T-MDC1 homodimer = complex of 2 p-5T-MDC1
  p-5T-MDC1: with O-phospho-L-threonine at 4, O-phospho-L-threonine at 699, O-phospho-L-threonine at 719, O-phospho-L-threonine at 752, O-phospho-L-threonine at 765
PMID: 14519663, 12607005, 18006705, 12607003, 22234877
Leads to: step 9

(9) WHSC1 binds DNA DSBs
DNA DSBs:p-MRN:p-S1981,Ac-K3016-ATM:KAT5:p-S139-H2AFX-Nucleosome:p-5T-MDC1 + NSD2 → DNA DSBs:p-MRN:p-S1981,Ac-K3016-ATM:KAT5:p-S139-H2AFX-Nucleosome:p-5T-MDC1:WHSC1
Takes place in: nucleoplasm
The histone methyltransferase WHSC1 (MMSET) is recruited to DNA double-strand breaks (DSBs) likely through its interaction with histones and activated ATM (Pei et al. 2011).
Where:
  DNA DSBs:p-MRN:p-S1981,Ac-K3016-ATM:KAT5:p-S139-H2AFX-Nucleosome:p-5T-MDC1:WHSC1 = complex of DNA DSBs:p-MRN:p-S1981,Ac-K3016-ATM:KAT5:p-S139-H2AFX-Nucleosome:p-5T-MDC1, NSD2
PMID: 21293379
Leads to: step 10

(10) ATM phosphorylates WHSC1
DNA DSBs:p-MRN:p-S1981,Ac-K3016-ATM:KAT5:p-S139-H2AFX-Nucleosome:p-5T-MDC1:WHSC1 + ATP → ADP + DNA DSBs:p-MRN:p-S1981,Ac-K3016-ATM:KAT5:p-S139-H2AFX-Nucleosome:p-5T-MDC1:p-S102-WHSC1
Takes place in: nucleoplasm
Catalysed by: DNA DSBs:p-MRN:p-S1981,Ac-K3016-ATM:KAT5:p-S139-H2AFX-Nucleosome:p-5T-MDC1:WHSC1, protein serine/threonine kinase activity (active unit: p-S1981,Ac-K3016-ATM) (EC 2.7.11.-)
Activated ATM phosphorylates WHSC1 (MMSET) on serine residue S102 (Matsuoka et al. 2007). The BRCT domain of MDC1 binds phosphorylated WHSC1, which is necessary for retention of WHSC1 at DNA double-strand break (DSB) sites (Pei et al. 2011).
Where:
  DNA DSBs:p-MRN:p-S1981,Ac-K3016-ATM:KAT5:p-S139-H2AFX-Nucleosome:p-5T-MDC1:p-S102-WHSC1 = complex of p-S102-WHSC1 (NSD2), DNA DSBs:p-MRN:p-S1981,Ac-K3016-ATM:KAT5:p-S139-H2AFX-Nucleosome:p-5T-MDC1
  p-S102-WHSC1 (NSD2): with O-phospho-L-serine at 102
PMID: 21293379, 17525332
Leads to: step 11

(11) WHSC1 dimethylates histone H4 on lysine K21 at DSBs
4 SAM + DNA DSBs:p-MRN:p-S1981,Ac-K3016-ATM:KAT5:p-S139-H2AFX-Nucleosome:p-5T-MDC1:p-S102-WHSC1 → DNA DSBs:p-MRN:p-S1981,Ac-K3016-ATM:KAT5:p-S139-H2AFX,Me2K21-HIST1H4A-Nucleosome:p-5T-MDC1:p-S102-WHSC1 + 4 SAH
Takes place in: nucleoplasm
Catalysed by: DNA DSBs:p-MRN:p-S1981,Ac-K3016-ATM:KAT5:p-S139-H2AFX-Nucleosome:p-5T-MDC1:p-S102-WHSC1, histone H4K20 methyltransferase activity (active unit: NSD2)
WHSC1 (MMSET) histone methyltransferase dimethylates histone H4 (HIST1H4A) on lysine residue K21 (commonly labeled in literature as K20), locally increasing the concentration of the H4K20Me2 mark. H4K20Me2 (Me2-K21-HIST1H4A) serves as a binding site for TP53BP1 (53BP1). The recruitment of WHSC1 to DNA double-strand breaks (DSBs) is independent of RNF8 and RNF168, but the catalytic activity of all three proteins is necessary for binding and accumulation of TP53BP1 at DSBs (Pei et al. 2011).
Where:
  SAM = S-adenosyl-L-methionine zwitterion
  DNA DSBs:p-MRN:p-S1981,Ac-K3016-ATM:KAT5:p-S139-H2AFX,Me2K21-HIST1H4A-Nucleosome:p-5T-MDC1:p-S102-WHSC1 = complex of p-S102-WHSC1 (NSD2), DNA DSBs:p-MRN:p-S1981,Ac-K3016-ATM:KAT5:p-S139-H2AFX,Me2K21-HIST1H4A-Nucleosome:p-5T-MDC1
  DNA DSBs:p-MRN:p-S1981,Ac-K3016-ATM:KAT5:p-S139-H2AFX,Me2K21-HIST1H4A-Nucleosome:p-5T-MDC1 = complex of p-5T-MDC1 homodimer, DNA DSBs:p-MRN:p-S1981,Ac-K3016-ATM:KAT5:p-S139-H2AFX,Me2K21-HIST1H4A-Nucleosome
  DNA DSBs:p-MRN:p-S1981,Ac-K3016-ATM:KAT5:p-S139-H2AFX,Me2K21-HIST1H4A-Nucleosome = complex of p-S139-H2AFX,Me2K21-HIST1H4A-Nucleosome, DNA DSB:p-MRN:p-S1981,Ac-K3016-ATM:KAT5
  p-S139-H2AFX,Me2K21-HIST1H4A-Nucleosome = complex of 2 Me2K21-HIST1H4 (H4C1), 2 Histone H2B, 2 H2a/x (H2AX) {O-phospho-L-serine at 140}, 2 HIST3H3 (H3-4)
  Me2K21-HIST1H4 (H4C1): with N6,N6-dimethyl-L-lysine at 21
  SAH = S-adenosyl-L-homocysteine zwitterion
PMID: 21293379
Leads to: step 12

(12) KDM4A,B bind H4K20Me2
KDM4A,B + DNA DSBs:p-MRN:p-S1981,Ac-K3016-ATM:KAT5:p-S139-H2AFX,Me2K21-HIST1H4A-Nucleosome:p-5T-MDC1:p-S102-WHSC1 → DNA DSBs:p-MRN:p-S1981,Ac-K3016-ATM:KAT5:p-S139-H2AFX,Me2K21-HIST1H4A-Nucleosome:p-5T-MDC1:KDM4A,B:p-S102-WHSC1
Takes place in: nucleoplasm
Histone demethylases KDM4A (JMJD2A) and KDM4B (JMJD2B) bind H4K20Me2 (Me2-K21-HIST1H4A) with a higher affinity than TP53BP1 (53BP1), thereby blocking TP53BP1 recruitment to DNA double-strand breaks (DSBs). Demethylation of HIST1H4A (histone H4) by KDM4A or KDM4B is not involved in the inhibition of TP53BP1 binding (Mallette et al. 2012).
Where:
  KDM4A,B = any of KDM4A, KDM4B
  DNA DSBs:p-MRN:p-S1981,Ac-K3016-ATM:KAT5:p-S139-H2AFX,Me2K21-HIST1H4A-Nucleosome:p-5T-MDC1:KDM4A,B:p-S102-WHSC1 = complex of KDM4A,B, DNA DSBs:p-MRN:p-S1981,Ac-K3016-ATM:KAT5:p-S139-H2AFX,Me2K21-HIST1H4A-Nucleosome:p-5T-MDC1:p-S102-WHSC1
PMID: 22373579
Leads to: step 13

(13) RNF8 binds phosphorylated MDC1 at DNA DSBs
RNF8:Zn2+ + DNA DSBs:p-MRN:p-S1981,Ac-K3016-ATM:KAT5:p-S139-H2AFX,Me2K21-HIST1H4A-Nucleosome:p-5T-MDC1:KDM4A,B:p-S102-WHSC1 → DNA DSBs:p-MRN:p-S1981,Ac-K3016-ATM:KAT5:p-S139-H2AFX,Me2K21-HIST1H4A-Nucleosome:p-5T-MDC1:KDM4A,B:p-S102-WHSC1:RNF8:Zn2+
Takes place in: nucleoplasm
RNF8 is an E3 ubiquitin ligase that, through its FHA domain, binds MDC1 phosphorylated at T-Q-X-F (Thr-Gln-X-Phe) sites by ATM. The phosphorylation of at least four T-Q-X-F sites of MDC1 (T699, T719, T752, T765) increases RNF8 binding to MDC1 (Kolas et al. 2007). RNF8 functions as a homodimer formed by interactions of the RNF8 coiled-coil domains (Cambell et al. 2012).
Where:
  RNF8:Zn2+ = complex of 2 Zn2+, 2 RNF8
  DNA DSBs:p-MRN:p-S1981,Ac-K3016-ATM:KAT5:p-S139-H2AFX,Me2K21-HIST1H4A-Nucleosome:p-5T-MDC1:KDM4A,B:p-S102-WHSC1:RNF8:Zn2+ = complex of RNF8:Zn2+, DNA DSBs:p-MRN:p-S1981,Ac-K3016-ATM:KAT5:p-S139-H2AFX,Me2K21-HIST1H4A-Nucleosome:p-5T-MDC1:KDM4A,B:p-S102-WHSC1
PMID: 18006705, 22589545
Leads to: step 14

(14) HERC2 and PIAS4 are recruited to DNA DSBs
HERC2 + PIAS4 + DNA DSBs:p-MRN:p-S1981,Ac-K3016-ATM:KAT5:p-S139-H2AFX,Me2K21-HIST1H4A-Nucleosome:p-5T-MDC1:KDM4A,B:p-S102-WHSC1:RNF8:Zn2+ → DNA DSBs:p-MRN:p-S1981,Ac-K3016-ATM:KAT5:p-S139-H2AFX,Me2K21-HIST1H4A-Nucleosome:p-5T-MDC1:KDM4A,B:p-S102-WHSC1:RNF8:Zn2+:HERC2:PIAS4
Takes place in: nucleoplasm
PIAS4, an E3 SUMO ligase, is recruited to DNA double-strand breaks (DSBs) via an unknown mechanism that requires a DNA-binding SAP domain of PIAS4 (Galanty et al. 2009). HERC2, an E3 ubiquitin ligase and a PIAS4 target, is recruited to DNA DSBs probably through its interaction with ATM (Bekker-Jensen et al. 2010).
Where:
  DNA DSBs:p-MRN:p-S1981,Ac-K3016-ATM:KAT5:p-S139-H2AFX,Me2K21-HIST1H4A-Nucleosome:p-5T-MDC1:KDM4A,B:p-S102-WHSC1:RNF8:Zn2+:HERC2:PIAS4 = complex of HERC2, PIAS4, DNA DSBs:p-MRN:p-S1981,Ac-K3016-ATM:KAT5:p-S139-H2AFX,Me2K21-HIST1H4A-Nucleosome:p-5T-MDC1:KDM4A,B:p-S102-WHSC1:RNF8:Zn2+
PMID: 20016603, 20023648
Leads to: step 15

(15) ATM phosphorylates HERC2
DNA DSBs:p-MRN:p-S1981,Ac-K3016-ATM:KAT5:p-S139-H2AFX,Me2K21-HIST1H4A-Nucleosome:p-5T-MDC1:KDM4A,B:p-S102-WHSC1:RNF8:Zn2+:HERC2:PIAS4 + ATP → ADP + DNA DSBs:p-MRN:p-S1981,Ac-K3016-ATM:KAT5:p-S139-H2AFX,Me2K21-HIST1H4A-Nucleosome:p-5T-MDC1:KDM4A,B:p-S102-WHSC1:RNF8:Zn2+:p-T4827-HERC2:PIAS4
Takes place in: nucleoplasm
Catalysed by: DNA DSBs:p-MRN:p-S1981,Ac-K3016-ATM:KAT5:p-S139-H2AFX,Me2K21-HIST1H4A-Nucleosome:p-5T-MDC1:KDM4A,B:p-S102-WHSC1:RNF8:Zn2+:HERC2:PIAS4, protein serine/threonine kinase activity (active unit: p-S1981,Ac-K3016-ATM) (EC 2.7.11.-)
ATM phosphorylates HERC2 on threonine residue T4827. This threonine residue may also be phosphorylated by ATR and DNA-PKcs (PRKDC) (Bekker-Jensen et al. 2010).
Where:
  DNA DSBs:p-MRN:p-S1981,Ac-K3016-ATM:KAT5:p-S139-H2AFX,Me2K21-HIST1H4A-Nucleosome:p-5T-MDC1:KDM4A,B:p-S102-WHSC1:RNF8:Zn2+:p-T4827-HERC2:PIAS4 = complex of PIAS4, p-T4827-HERC2, DNA DSBs:p-MRN:p-S1981,Ac-K3016-ATM:KAT5:p-S139-H2AFX,Me2K21-HIST1H4A-Nucleosome:p-5T-MDC1:KDM4A,B:p-S102-WHSC1:RNF8:Zn2+
  p-T4827-HERC2: with O-phospho-L-threonine at 4827
PMID: 20023648
Leads to: step 16

(16) PIAS4 SUMOylates HERC2 with SUMO1 at DNA DSBs
DNA DSBs:p-MRN:p-S1981,Ac-K3016-ATM:KAT5:p-S139-H2AFX,Me2K21-HIST1H4A-Nucleosome:p-5T-MDC1:KDM4A,B:p-S102-WHSC1:RNF8:Zn2+:p-T4827-HERC2:PIAS4 + SUMO1:C93-UBE2I → UBE2I + DNA DSBs:p-MRN:p-S1981,Ac-K3016-ATM:KAT5:p-S139-H2AFX,Me2K21-HIST1H4A-Nucleosome:p-5T-MDC1:KDM4A,B:p-S102-WHSC1:RNF8:Zn2+:SUMO1:p-T4827-HERC2:PIAS4
Takes place in: nucleoplasm
Catalysed by: DNA DSBs:p-MRN:p-S1981,Ac-K3016-ATM:KAT5:p-S139-H2AFX,Me2K21-HIST1H4A-Nucleosome:p-5T-MDC1:KDM4A,B:p-S102-WHSC1:RNF8:Zn2+:p-T4827-HERC2:PIAS4, SUMO transferase activity (active unit: PIAS4)
PIAS4 SUMOylates HERC2 at an unknown lysine residue with SUMO1. ATM activity is needed for PIAS4-mediated HERC2 SUMOylation and it is therefore plausible that the ATM-mediated phosphorylation of HERC2 precedes HERC2 SUMOylation. Once SUMOylated, the ZZ domain of HERC2 interacts with the attached SUMO1 group, probably leading to a conformational change that allows binding of phosphorylated HERC2 to RNF8 (Bekker-Jensen et al. 2010, Danielsen et al. 2012).
Where:
  SUMO1:C93-UBE2I = complex of SUMO1-C93-UBE2I, UBE2I-G97-SUMO1
  SUMO1-C93-UBE2I: with S-(glycyl)-L-cysteine (Cys-Gly) at 93
  UBE2I-G97-SUMO1: with S-(glycyl)-L-cysteine (Cys-Gly) at 97
  DNA DSBs:p-MRN:p-S1981,Ac-K3016-ATM:KAT5:p-S139-H2AFX,Me2K21-HIST1H4A-Nucleosome:p-5T-MDC1:KDM4A,B:p-S102-WHSC1:RNF8:Zn2+:SUMO1:p-T4827-HERC2:PIAS4 = complex of PIAS4, RNF8:Zn2+:SUMO1:p-T4827-HERC2, DNA DSBs:p-MRN:p-S1981,Ac-K3016-ATM:KAT5:p-S139-H2AFX,Me2K21-HIST1H4A-Nucleosome:p-5T-MDC1:KDM4A,B:p-S102-WHSC1
  RNF8:Zn2+:SUMO1:p-T4827-HERC2 = complex of RNF8:Zn2+, p-T4827,SUMO1-HERC2
  p-T4827,SUMO1-HERC2: with sumoylated lysine, O-phospho-L-threonine at 4827
PMID: 22508508, 20023648
Follows, from another pathway: Transfer of SUMO1 from E1 to UBE2I (UBC9)
Leads to: step 17

(17) HERC2 facilitates UBE2N:UBE2V2 binding to RNF8
DNA DSBs:p-MRN:p-S1981,Ac-K3016-ATM:KAT5:p-S139-H2AFX,Me2K21-HIST1H4A-Nucleosome:p-5T-MDC1:KDM4A,B:p-S102-WHSC1:RNF8:Zn2+:SUMO1:p-T4827-HERC2:PIAS4 + UBC13:MMS2 → DNA DSBs:p-MRN:p-S1981,Ac-K3016-ATM:KAT5:p-S139-H2AFX,Me2K21-HIST1H4A-Nucleosome:p-5T-MDC1:KDM4A,B:p-S102-WHSC1:RNF8:Zn2+:SUMO1:p-T4827-HERC2:UBE2N:UBE2V2:PIAS4
Takes place in: nucleoplasm
HERC2 facilitates binding of the E2 ubiquitin conjugase dimer UBE2N:UBE2V2 (UBC13:MMS2) to RNF8 at DNA double-strand breaks (DSBs) (Kolas et al. 2007, Bekker-Jensen et al. 2010, Campbell et al. 2012).
Where:
  UBC13:MMS2 = complex of UBE2N(1-152), UBE2V2
  DNA DSBs:p-MRN:p-S1981,Ac-K3016-ATM:KAT5:p-S139-H2AFX,Me2K21-HIST1H4A-Nucleosome:p-5T-MDC1:KDM4A,B:p-S102-WHSC1:RNF8:Zn2+:SUMO1:p-T4827-HERC2:UBE2N:UBE2V2:PIAS4 = complex of RNF8:Zn2+:SUMO1:p-T4827-HERC2:UBE2N:UBE2V2, PIAS4, DNA DSBs:p-MRN:p-S1981,Ac-K3016-ATM:KAT5:p-S139-H2AFX,Me2K21-HIST1H4A-Nucleosome:p-5T-MDC1:KDM4A,B:p-S102-WHSC1
  RNF8:Zn2+:SUMO1:p-T4827-HERC2:UBE2N:UBE2V2 = complex of RNF8:Zn2+:SUMO1:p-T4827-HERC2, UBC13:MMS2
PMID: 18006705, 20023648, 22589545
Leads to: step 18

(18) RNF168 binds DNA DSBs
RNF168 + DNA DSBs:p-MRN:p-S1981,Ac-K3016-ATM:KAT5:p-S139-H2AFX,Me2K21-HIST1H4A-Nucleosome:p-5T-MDC1:KDM4A,B:p-S102-WHSC1:RNF8:Zn2+:SUMO1:p-T4827-HERC2:UBE2N:UBE2V2:PIAS4 → DNA DSBs:p-MRN:p-S1981,Ac-K3016-ATM:KAT5:p-S139-H2AFX,Me2K21-HIST1H4A-Nucleosome:p-5T-MDC1:KDM4A,B:p-S102-WHSC1:RNF8:Zn2+:SUMO1:p-T4827-HERC2:UBE2N:UBE2V2:RNF168:PIAS4
Takes place in: nucleoplasm
The recruitment of RNF168, an E3 ubiquitin ligase, to DNA double-strand breaks (DSBs) is facilitated by the interaction of RNF168 with the UBE2N:UBE2V2 (UBC13:MMS2) complex, which serves as the E2 ubiquitin ligase for both RNF8 and RNF168. In addition, because the two RNF168 ubiquitin interaction motifs (UIMs) are needed for the accumulation of RNF168 at DSBs, the initial ubiquitination of H2AFX (H2AX) histones by RNF8 is likely involved in RNF168 recruitment to DSBs. Inactivating mutations in both RNF168 alleles are responsible for the RIDDLE (radiosensitivity, immunodeficiency, dysmorphic features and learning difficulties) syndrome (Stewart et al. 2009, Doil et al. 2009, Bekker-Jensen et al. 2010, Campbell et al. 2012, Mattiroli et al. 2012).
Where:
  DNA DSBs:p-MRN:p-S1981,Ac-K3016-ATM:KAT5:p-S139-H2AFX,Me2K21-HIST1H4A-Nucleosome:p-5T-MDC1:KDM4A,B:p-S102-WHSC1:RNF8:Zn2+:SUMO1:p-T4827-HERC2:UBE2N:UBE2V2:RNF168:PIAS4 = complex of RNF168, DNA DSBs:p-MRN:p-S1981,Ac-K3016-ATM:KAT5:p-S139-H2AFX,Me2K21-HIST1H4A-Nucleosome:p-5T-MDC1:KDM4A,B:p-S102-WHSC1:RNF8:Zn2+:SUMO1:p-T4827-HERC2:UBE2N:UBE2V2:PIAS4
PMID: 19203578, 20023648, 22589545, 19203579, 22980979
Leads to: step 19

(19) RNF8 and RNF168 ubiquitinate H2AFX
DNA DSBs:p-MRN:p-S1981,Ac-K3016-ATM:KAT5:p-S139-H2AFX,Me2K21-HIST1H4A-Nucleosome:p-5T-MDC1:KDM4A,B:p-S102-WHSC1:RNF8:Zn2+:SUMO1:p-T4827-HERC2:UBE2N:UBE2V2:RNF168:PIAS4 + 12 Ubiquitin → DNA DSBs:p-MRN:p-S1981,Ac-K3016-ATM:KAT5:K63PolyUb-K14,K16,p-S139-H2AFX,Me2K21-HIST1H4A-Nucleosome:p-5T-MDC1:KDM4A,B:p-S102-WHSC1:RNF8:Zn2+:SUMO1:p-T4827-HERC2:UBE2N:UBE2V2:RNF168:PIAS4
Takes place in: nucleoplasm
Catalysed by: DNA DSBs:p-MRN:p-S1981,Ac-K3016-ATM:KAT5:p-S139-H2AFX,Me2K21-HIST1H4A-Nucleosome:p-5T-MDC1:KDM4A,B:p-S102-WHSC1:RNF8:Zn2+:SUMO1:p-T4827-HERC2:UBE2N:UBE2V2:RNF168:PIAS4, ubiquitin protein ligase activity (EC 2.3.2.-)
RNF8 and RNF168 E3 ubiquitin ligases work in concert with the E2 ubiquitin ligase complex UBE2N:UBE2V2 (UBC13:MMS2) to polyubiquitinate histone H2AFX (H2AX) on lysine residues K14 and K16 (commonly labeled in literature as K13 and K15) via ubiquitin lysine K63-directed cross-linking (Mattiroli et al. 2012). The scenario best supported by experimental evidence is that RNF8 initiates ubiquitination of H2AFX, followed by RNF168 binding to and extending ubiquitin chains ligated by RNF8 (Huen et al. 2007, Mailand et al. 2007, Stewart et al. 2009, Doil et al. 2009, Campbell et al. 2012).
Where:
  Ubiquitin = any of RPS27A(1-76), UBA52(1-76), UBB(1-76), UBB(77-152), UBB(153-228), UBC(1-76), UBC(77-152), UBC(153-228), UBC(229-304), UBC(305-380), UBC(381-456), UBC(457-532), UBC(533-608), UBC(609-684)
  DNA DSBs:p-MRN:p-S1981,Ac-K3016-ATM:KAT5:K63PolyUb-K14,K16,p-S139-H2AFX,Me2K21-HIST1H4A-Nucleosome:p-5T-MDC1:KDM4A,B:p-S102-WHSC1:RNF8:Zn2+:SUMO1:p-T4827-HERC2:UBE2N:UBE2V2:RNF168:PIAS4 = complex of RNF8:Zn2+:SUMO1:p-T4827-HERC2:UBE2N:UBE2V2, PIAS4, RNF168, DNA DSBs:p-MRN:p-S1981,Ac-K3016-ATM:KAT5:K63PolyUb-K14,K16,p-S139-H2AFX,Me2K21-HIST1H4A-Nucleosome:p-5T-MDC1:KDM4A,B:p-S102-WHSC1
  DNA DSBs:p-MRN:p-S1981,Ac-K3016-ATM:KAT5:K63PolyUb-K14,K16,p-S139-H2AFX,Me2K21-HIST1H4A-Nucleosome:p-5T-MDC1:KDM4A,B:p-S102-WHSC1 = complex of DNA DSBs:p-MRN:p-S1981,Ac-K3016-ATM:KAT5:K63PolyUb-K14,K16,p-S139-H2AFX,Me2K21-HIST1H4A-Nucleosome:p-5T-MDC1:p-S102-WHSC1, KDM4A,B
  DNA DSBs:p-MRN:p-S1981,Ac-K3016-ATM:KAT5:K63PolyUb-K14,K16,p-S139-H2AFX,Me2K21-HIST1H4A-Nucleosome:p-5T-MDC1:p-S102-WHSC1 = complex of p-S102-WHSC1 (NSD2), DNA DSBs:p-MRN:p-S1981,Ac-K3016-ATM:KAT5:K63PolyUb-K14,K16,p-S139-H2AFX,Me2K21-HIST1H4A-Nucleosome:p-5T-MDC1
  DNA DSBs:p-MRN:p-S1981,Ac-K3016-ATM:KAT5:K63PolyUb-K14,K16,p-S139-H2AFX,Me2K21-HIST1H4A-Nucleosome:p-5T-MDC1 = complex of p-5T-MDC1 homodimer, DNA DSBs:p-MRN:p-S1981,Ac-K3016-ATM:KAT5:K63PolyUb-K14,K16,p-S139-H2AFX,Me2K21-HIST1H4A-Nucleosome
  DNA DSBs:p-MRN:p-S1981,Ac-K3016-ATM:KAT5:K63PolyUb-K14,K16,p-S139-H2AFX,Me2K21-HIST1H4A-Nucleosome = complex of DNA DSB:p-MRN:p-S1981,Ac-K3016-ATM:KAT5, K63PolyUb:K14,K16,p-S139-H2AFX,Me2K21-HIST1H4A-Nucleosome
  K63PolyUb:K14,K16,p-S139-H2AFX,Me2K21-HIST1H4A-Nucleosome = complex of 2 Me2K21-HIST1H4 (H4C1), 2 Histone H2B, 2 HIST3H3 (H3-4), 2 Ub,gamma-H2AX
  Ub,gamma-H2AX: with O-phospho-L-serine at 140, ubiquitinylated lysine at 14, ubiquitinylated lysine at 16
PMID: 19203578, 18001824, 22589545, 18001825, 19203579, 22980979
Leads to: step 20

(20) RNF8 and RNF168 ubiquitinate KDM4A,B
6 Ubiquitin + DNA DSBs:p-MRN:p-S1981,Ac-K3016-ATM:KAT5:K63PolyUb-K14,K16,p-S139-H2AFX,Me2K21-HIST1H4A-Nucleosome:p-5T-MDC1:KDM4A,B:p-S102-WHSC1:RNF8:Zn2+:SUMO1:p-T4827-HERC2:UBE2N:UBE2V2:RNF168:PIAS4 → DNA DSBs:p-MRN:p-S1981,Ac-K3016-ATM:KAT5:K63PolyUb-K14,K16,p-S139-H2AFX,Me2K21-HIST1H4A-Nucleosome:p-5T-MDC1:p-S102-WHSC1:RNF8:Zn2+:SUMO1:p-T4827-HERC2:UBE2N:UBE2V2:RNF168:PIAS4 + K48PolyUb-KDM4A,B
Takes place in: nucleoplasm
Catalysed by: DNA DSBs:p-MRN:p-S1981,Ac-K3016-ATM:KAT5:K63PolyUb-K14,K16,p-S139-H2AFX,Me2K21-HIST1H4A-Nucleosome:p-5T-MDC1:KDM4A,B:p-S102-WHSC1:RNF8:Zn2+:SUMO1:p-T4827-HERC2:UBE2N:UBE2V2:RNF168:PIAS4, K48-linked polyubiquitin modification-dependent protein binding
RNF8 and RNF168 polyubiquitinate KDM4A and KDM4B via ubiquitin lysine K48 cross-linking, leading to dissociation of ubiquitinated KDM4A and KDM4B from H4K20Me2 (Me2-K21-HIST1H4A) and subsequent proteasome-mediated degradation of KDM4A and KDM4B (Mallette et al. 2012).
Where:
  DNA DSBs:p-MRN:p-S1981,Ac-K3016-ATM:KAT5:K63PolyUb-K14,K16,p-S139-H2AFX,Me2K21-HIST1H4A-Nucleosome:p-5T-MDC1:p-S102-WHSC1:RNF8:Zn2+:SUMO1:p-T4827-HERC2:UBE2N:UBE2V2:RNF168:PIAS4 = complex of DNA DSBs:p-MRN:p-S1981,Ac-K3016-ATM:KAT5:K63PolyUb-K14,K16,p-S139-H2AFX,Me2K21-HIST1H4A-Nucleosome:p-5T-MDC1:p-S102-WHSC1, RNF8:Zn2+:SUMO1:p-T4827-HERC2:UBE2N:UBE2V2, PIAS4, RNF168
  K48PolyUb-KDM4A,B = any of K48PolyUb-KDM4A, K48PolyUb-KDM4B
  K48PolyUb-KDM4A: with ubiquitinylated lysine
  K48PolyUb-KDM4B: with ubiquitinylated lysine
PMID: 22373579
Leads to: step 21

(21) TP53BP1 associates with H4K20Me2 at DNA DSBs
TP53BP1 + DNA DSBs:p-MRN:p-S1981,Ac-K3016-ATM:KAT5:K63PolyUb-K14,K16,p-S139-H2AFX,Me2K21-HIST1H4A-Nucleosome:p-5T-MDC1:p-S102-WHSC1:RNF8:Zn2+:SUMO1:p-T4827-HERC2:UBE2N:UBE2V2:RNF168:PIAS4 → DNA DNA DSBs:p-MRN:p-S1981,Ac-K3016-ATM:KAT5:K63PolyUb-K14,K16,p-S139-H2AFX,Me2K21-HIST1H4A-Nucleosome:p-5T-MDC1:p-S102-WHSC1:RNF8:Zn2+:SUMO1:p-T4827-HERC2:UBE2N:UBE2V2:RNF168:PIAS4:TP53BP1
Takes place in: nucleoplasm
RNF8- and RNF168-mediated removal of KDM4A and KDM4B from H4K20Me2 (Me2-K21-HIST1H4A) enables TP53BP1 (53BP1) recruitment to WHSC1-methylated histone H4K20Me2 at DNA double-strand breaks (DSBs) (Pei et al. 2011, Mallette et al. 2012)
Where:
  DNA DNA DSBs:p-MRN:p-S1981,Ac-K3016-ATM:KAT5:K63PolyUb-K14,K16,p-S139-H2AFX,Me2K21-HIST1H4A-Nucleosome:p-5T-MDC1:p-S102-WHSC1:RNF8:Zn2+:SUMO1:p-T4827-HERC2:UBE2N:UBE2V2:RNF168:PIAS4:TP53BP1 = complex of TP53BP1, DNA DSBs:p-MRN:p-S1981,Ac-K3016-ATM:KAT5:K63PolyUb-K14,K16,p-S139-H2AFX,Me2K21-HIST1H4A-Nucleosome:p-5T-MDC1:p-S102-WHSC1:RNF8:Zn2+:SUMO1:p-T4827-HERC2:UBE2N:UBE2V2:RNF168:PIAS4
PMID: 21293379, 22373579
Leads to: step 22

(22) ATM phosphorylates TP53BP1 at DNA DSBs
2 ATP + DNA DNA DSBs:p-MRN:p-S1981,Ac-K3016-ATM:KAT5:K63PolyUb-K14,K16,p-S139-H2AFX,Me2K21-HIST1H4A-Nucleosome:p-5T-MDC1:p-S102-WHSC1:RNF8:Zn2+:SUMO1:p-T4827-HERC2:UBE2N:UBE2V2:RNF168:PIAS4:TP53BP1 → 2 ADP + DNA DNA DSBs:p-MRN:p-S1981,Ac-K3016-ATM:KAT5:K63PolyUb-K14,K16,p-S139-H2AFX,Me2K21-HIST1H4A-Nucleosome:p-5T-MDC1:p-S102-WHSC1:RNF8:Zn2+:SUMO1:p-T4827-HERC2:UBE2N:UBE2V2:RNF168:PIAS4:p-S25,S1778-TP53BP1
Takes place in: nucleoplasm
Catalysed by: DNA DNA DSBs:p-MRN:p-S1981,Ac-K3016-ATM:KAT5:K63PolyUb-K14,K16,p-S139-H2AFX,Me2K21-HIST1H4A-Nucleosome:p-5T-MDC1:p-S102-WHSC1:RNF8:Zn2+:SUMO1:p-T4827-HERC2:UBE2N:UBE2V2:RNF168:PIAS4:TP53BP1, protein serine/threonine kinase activity (active unit: p-S1981,Ac-K3016-ATM) (EC 2.7.11.-)
Activated ATM hyper-phosphorylates TP53BP1 (53BP1) at multiple residues in response to DNA damage (Fernandez-Capetillo et al. 2002, Ward et al. 2003, Jowsey et al. 2007). Phosphorylation of TP53BP1 serine residues S25 and S1778 is important for the retention of TP53BP1 at DNA double-strand break (DSB) sites (Kang et al. 2009).
Where:
  DNA DNA DSBs:p-MRN:p-S1981,Ac-K3016-ATM:KAT5:K63PolyUb-K14,K16,p-S139-H2AFX,Me2K21-HIST1H4A-Nucleosome:p-5T-MDC1:p-S102-WHSC1:RNF8:Zn2+:SUMO1:p-T4827-HERC2:UBE2N:UBE2V2:RNF168:PIAS4:p-S25,S1778-TP53BP1 = complex of p-S25,S1778-TP53BP1, DNA DSBs:p-MRN:p-S1981,Ac-K3016-ATM:KAT5:K63PolyUb-K14,K16,p-S139-H2AFX,Me2K21-HIST1H4A-Nucleosome:p-5T-MDC1:p-S102-WHSC1:RNF8:Zn2+:SUMO1:p-T4827-HERC2:UBE2N:UBE2V2:RNF168:PIAS4
  p-S25,S1778-TP53BP1: with O-phospho-L-serine at 25, O-phospho-L-serine at 1778
PMID: 12697768, 17553757, 12447390, 19176521
Leads to: step 24, step 23

(23) UIMC1 and FAM175A bind DNA DSBs
UIMC1 + DNA DNA DSBs:p-MRN:p-S1981,Ac-K3016-ATM:KAT5:K63PolyUb-K14,K16,p-S139-H2AFX,Me2K21-HIST1H4A-Nucleosome:p-5T-MDC1:p-S102-WHSC1:RNF8:Zn2+:SUMO1:p-T4827-HERC2:UBE2N:UBE2V2:RNF168:PIAS4:p-S25,S1778-TP53BP1 + p-S406-ABRA1 (ABRAXAS1) → DNA DNA DSBs:p-MRN:p-S1981,Ac-K3016-ATM:KAT5:K63PolyUb-K14,K16,p-S139-H2AFX,Me2K21-HIST1H4A-Nucleosome:p-5T-MDC1:p-S102-WHSC1:RNF8:Zn2+:SUMO1:p-T4827-HERC2:UBE2N:UBE2V2:RNF168:PIAS4:p-S25,S1778-TP53BP1:UIMC1:p-S406-FAM175A
Takes place in: nucleoplasm
UIMC1 (RAP80) is recruited to DNA double-strand breaks (DSBs) through the interaction of its UIM (ubiquitin interaction motif) region with H2AFX (H2AX) ubiquitinated by RNF8 and RNF168 (Huen et al. 2007, Wang and Elledge 2007, Kolas et al. 2007, Mailand et al. 2007). A simultaneous interaction with FAM175A (Abraxas) through the AIR (Abraxas-interaction region) domain of UIMC1 facilitates UIMC1 binding to DNA DSBs. The interaction between UIMC1 and FAM175A and their loading to DNA DSBs is independent of BRCA1 (Wang et al. 2007, Wang and Elledge 2007).
Where:
  p-S406-ABRA1 (ABRAXAS1): with O-phospho-L-serine at 406
  DNA DNA DSBs:p-MRN:p-S1981,Ac-K3016-ATM:KAT5:K63PolyUb-K14,K16,p-S139-H2AFX,Me2K21-HIST1H4A-Nucleosome:p-5T-MDC1:p-S102-WHSC1:RNF8:Zn2+:SUMO1:p-T4827-HERC2:UBE2N:UBE2V2:RNF168:PIAS4:p-S25,S1778-TP53BP1:UIMC1:p-S406-FAM175A = complex of UIMC1, DNA DNA DSBs:p-MRN:p-S1981,Ac-K3016-ATM:KAT5:K63PolyUb-K14,K16,p-S139-H2AFX,Me2K21-HIST1H4A-Nucleosome:p-5T-MDC1:p-S102-WHSC1:RNF8:Zn2+:SUMO1:p-T4827-HERC2:UBE2N:UBE2V2:RNF168:PIAS4:p-S25,S1778-TP53BP1, p-S406-ABRA1 (ABRAXAS1)
PMID: 17525340, 18001824, 18077395, 18006705, 18001825
Leads to: step 28

(24) PPP5C dephosphorylates TP53BP1
DNA DNA DSBs:p-MRN:p-S1981,Ac-K3016-ATM:KAT5:K63PolyUb-K14,K16,p-S139-H2AFX,Me2K21-HIST1H4A-Nucleosome:p-5T-MDC1:p-S102-WHSC1:RNF8:Zn2+:SUMO1:p-T4827-HERC2:UBE2N:UBE2V2:RNF168:PIAS4:p-S25,S1778-TP53BP1 + 2 H2O → 2 Pi + DNA DNA DSBs:p-MRN:p-S1981,Ac-K3016-ATM:KAT5:K63PolyUb-K14,K16,p-S139-H2AFX,Me2K21-HIST1H4A-Nucleosome:p-5T-MDC1:p-S102-WHSC1:RNF8:Zn2+:SUMO1:p-T4827-HERC2:UBE2N:UBE2V2:RNF168:PIAS4:TP53BP1
Takes place in: nucleoplasm
Catalysed by: PPP5C, protein serine/threonine phosphatase activity (EC 3.1.3.16)
PPP5C-mediated dephosphorylation of TP53BP1 serine residues S25 and S1778 contributes to dissociation of TP53BP1 from DNA doubles strand break (DSB) sites and termination of DSB repair (Kang et al. 2009).
PMID: 19176521

(25) APBB1 and MAPK8 bind diphosphorylated H2AFX
DNA DSBs:p-MRN:p-S1981,Ac-K3016-ATM:KAT5:p-S139,Y142-H2AFX-Nucleosome + APBB1 + p-T,Y-MAPK8 → DNA DSBs:p-MRN:p-S1981,Ac-K3016-ATM:KAT5:p-S139,Y142-H2AFX-Nucleosome:APBB1:p-T,Y-MAPK8
Takes place in: nucleoplasm
In the absence of sufficient EYA1-4 activity, APBB1 (FE65) binds diphosphorylated H2AFX and recruits MAPK8 (JNK1) to H2AFX. This triggers pro-apoptotic signaling and targets the affected cell for apoptosis instead of DNA repair (Cook et al. 2009).
Where:
  p-T,Y-MAPK8: with O-phospho-L-threonine, O4'-phospho-L-tyrosine
  DNA DSBs:p-MRN:p-S1981,Ac-K3016-ATM:KAT5:p-S139,Y142-H2AFX-Nucleosome:APBB1:p-T,Y-MAPK8 = complex of DNA DSBs:p-MRN:p-S1981,Ac-K3016-ATM:KAT5:p-S139,Y142-H2AFX-Nucleosome, APBB1, p-T,Y-MAPK8
PMID: 19234442

(26) BRCA1 forms a heterodimer with BARD1
BRCA1 + BARD1 → BRCA1:BARD1
Takes place in: nucleoplasm
BRCA1 and BARD1 form a stable heterodimer through an interaction between sequences encompassing their N-terminal RING domains (Wu et al. 1996, Brzovic et al. 2001). In addition to the RING domains, BRCA1 and BARD1 both have tandem BRCT motifs at their C termini. The central region of BARD1 contains ankyrin repeats (Wu et al. 1996). Formation of BRCA1:BARD1 heterodimers is necessary for the repair of double-strand DNA breaks by homologous recombination (Westermark et al. 2003, Laufer et al. 2007), BRCA1-mediated tumor suppression (Shakya et al. 2008) and normal development (McCarthy et al. 2003). Tumorigenic BRCA1 mutations that abolish the formation of BRCA1:BARD1 heterodimers have been reported (Wu et al. 1996, Brzovic et al. 2001).
Where:
  BRCA1:BARD1 = complex of BRCA1, BARD1
PMID: 8944023, 11573085, 14560035, 17848578, 12832489, 18443292
Leads to: step 27, step 28, step 36

(27) BRCA1:BARD1 heterodimer autoubiquitinates
6 K6-Ub + BRCA1:BARD1 → K6PolyUb-BRCA1:K6PolyUb-BARD1
Takes place in: nucleoplasm
Catalysed by: BRCA1:BARD1, ubiquitin-protein transferase activity (active unit: BRCA1) (EC 6.3.2.19)
Inhibitors (-): BAP1:BARD1 (active unit: BAP1)
In vivo, most BRCA1 and BARD1 polypeptides exist in the form of the BRCA1:BARD1 heterodimer. Although BRCA1 and BARD1 each harbor a RING domain (Miki et al. 1994; Wu et al. 1996), only the RING domain of BRCA1 is known to associate functionally with E2 ubiquitin conjugating enzymes (Brzovic et al. 2001). In vitro, BRCA1 alone exhibits a residual E3 ligase activity that is dramatically enhanced upon heterodimerization with BARD1 (Hashizume et al. 2001, Chen et al. 2002, Mallery et al. 2002, Wu-Baer et al. 2003, Xia et al. 2003). In addition to extensive auto-polyubiquitination on multiple unidentified lysine residues of both BRCA1 and BARD1, the heterodimer also mono- and/or poly-ubiquitinates a number of other substrates, including the H2A histones (Ohta et al. 2011, Kalb et al. 2014). Depending on the associated E2 conjugase, BRCA1:BARD1 can generate polyubiquitin chains of various linkages, including K6-linked ubiquitin polymers, that are not typically involved in proteasomal degradation (Wu-Baer et al. 2003, Nishikawa et al. 2004, Christensen et al. 2007). Autoubiquitination has been reported to increase the enzymatic activity of the BRCA1:BARD1 complex and may promote DNA damage response signaling (Mallery et al. 2002). In contrast, its E3 ligase activity can be suppressed by association with regulatory factors such as the BAP1 ubiquitin hydrolase (Nishikawa et al. 2009) or the UBXN1 ubiquitin-binding protein (Wu-Baer et al. 2010). The cancer-predisposing BRCA1 missense mutation C61G prevents binding to BARD1 and thereby impairs the ubiquitin ligase activity of BRCA1 (Wu et al. 1996, Ransburgh et al. 2010, Brzovic et al. 2001, Mallery et al. 2002, Wu-Baer et al. 2003). Studies in mouse cells have shown that the ubiquitin ligase activity of BRCA1 is not essential for its role in tumor suppression (Shakya et al. 2011) or double-strand DNA break repair by homologous recombination.
Where:
  K6-Ub = any of Ub-6-RPS27A(1-76), Ub-6-UBA52(1-76), Ub-6-UBB(1-76), Ub-82-UBB(77-152), Ub-158-UBB(153-228), Ub-6-UBC(1-76), Ub-82-UBC(77-152), Ub-158-UBC(153-228), Ub-234-UBC(229-304), Ub-310-UBC(305-380), Ub-386-UBC(381-456), Ub-462-UBC(457-532), Ub-538-UBC(533-608), Ub-614-UBC(609-684)
  Ub-6-RPS27A(1-76): with ubiquitinylated lysine at 6
  Ub-6-UBA52(1-76): with ubiquitinylated lysine at 6
  Ub-6-UBB(1-76): with ubiquitinylated lysine at 6
  Ub-82-UBB(77-152): with ubiquitinylated lysine at 82
  Ub-158-UBB(153-228): with ubiquitinylated lysine at 158
  Ub-6-UBC(1-76): with ubiquitinylated lysine at 6
  Ub-82-UBC(77-152): with ubiquitinylated lysine at 82
  Ub-158-UBC(153-228): with ubiquitinylated lysine at 158
  Ub-234-UBC(229-304): with ubiquitinylated lysine at 234
  Ub-310-UBC(305-380): with ubiquitinylated lysine at 310
  Ub-386-UBC(381-456): with ubiquitinylated lysine at 386
  Ub-462-UBC(457-532): with ubiquitinylated lysine at 362
  Ub-538-UBC(533-608): with ubiquitinylated lysine at 538
  Ub-614-UBC(609-684): with ubiquitinylated lysine at 614
  K6PolyUb-BRCA1:K6PolyUb-BARD1 = complex of K6PolyUb-BARD1, K6PolyUb-BRCA1
  K6PolyUb-BARD1: with ubiquitinylated lysine
  K6PolyUb-BRCA1: with ubiquitinylated lysine
  BAP1:BARD1 = complex of BAP1, BARD1
PMID: 14638690, 17873885, 22034435, 11927591, 11278247, 20103620, 12890688, 20351172, 8944023, 11526114, 19088202, 21570976, 25131202, 12485996, 12431996
Leads to: step 28, step 35

(28) Formation of BRCA1-A complex at DNA DSBs
BRCC3 + BRE (BABAM2) + BRCA1:BARD1 + DNA DNA DSBs:p-MRN:p-S1981,Ac-K3016-ATM:KAT5:K63PolyUb-K14,K16,p-S139-H2AFX,Me2K21-HIST1H4A-Nucleosome:p-5T-MDC1:p-S102-WHSC1:RNF8:Zn2+:SUMO1:p-T4827-HERC2:UBE2N:UBE2V2:RNF168:PIAS4:p-S25,S1778-TP53BP1:UIMC1:p-S406-FAM175A + BABAM1 → DNA DNA DSBs:p-MRN:p-S1981,Ac-K3016-ATM:KAT5:K63PolyUb-K14,K16,p-S139-H2AFX,Me2K21-HIST1H4A-Nucleosome:p-5T-MDC1:p-S102-WHSC1:RNF8:Zn2+:SUMO1:p-T4827-HERC2:UBE2N:UBE2V2:RNF168:PIAS4:p-S25,S1778-TP53BP1:BRCA1-A complex
Takes place in: nucleoplasm
A DNA damage-independent phosphorylation of FAM175A (Abraxas) serine residue S406 creates a pS-X-X-F (phospho-Ser-X-X-Phe) motif that binds BRCT repeats of BRCA1. The BRCA1 cancer predisposing mutation M1775R (Met1775Arg) inhibits BRCA1 binding to FAM175A. FAM175A interaction with UIMC1 (RAP80) enables BRCA1 recruitment to DNA double-strand breaks (DSBs) (Wang et al. 2007). In addition to BRCA1, FAM175A also interacts with BRCC3 (BRCC36) (Wang et al. 2007, Hu et al. 2011) and BABAM1 (MERIT40, NBA1) (Vikrant et al. 2014). BABAM1 simultaneously interacts with BRE (BRCC45) (Hu et al. 2011). Together, BRCA1, BARD1, UIMC1, FAM175A, BRCC36, BRE and BABAM1 form the so-called BRCA1-A complex at DNA DSBs (Wang et al. 2009).
Where:
  DNA DNA DSBs:p-MRN:p-S1981,Ac-K3016-ATM:KAT5:K63PolyUb-K14,K16,p-S139-H2AFX,Me2K21-HIST1H4A-Nucleosome:p-5T-MDC1:p-S102-WHSC1:RNF8:Zn2+:SUMO1:p-T4827-HERC2:UBE2N:UBE2V2:RNF168:PIAS4:p-S25,S1778-TP53BP1:BRCA1-A complex = complex of DNA DNA DSBs:p-MRN:p-S1981,Ac-K3016-ATM:KAT5:K63PolyUb-K14,K16,p-S139-H2AFX,Me2K21-HIST1H4A-Nucleosome:p-5T-MDC1:p-S102-WHSC1:RNF8:Zn2+:SUMO1:p-T4827-HERC2:UBE2N:UBE2V2:RNF168:PIAS4:p-S25,S1778-TP53BP1, BRCA1-A Complex
  BRCA1-A Complex = complex of BRCC3, UIMC1, p-S406-ABRA1 (ABRAXAS1), BRE (BABAM2), BRCA1:BARD1, BABAM1
PMID: 17525340, 19261749, 24667604, 21282113
Leads to: step 29

(29) Phosphorylation of BRCA1-A complex at multiple sites by ATM
DNA DNA DSBs:p-MRN:p-S1981,Ac-K3016-ATM:KAT5:K63PolyUb-K14,K16,p-S139-H2AFX,Me2K21-HIST1H4A-Nucleosome:p-5T-MDC1:p-S102-WHSC1:RNF8:Zn2+:SUMO1:p-T4827-HERC2:UBE2N:UBE2V2:RNF168:PIAS4:p-S25,S1778-TP53BP1:BRCA1-A complex + 6 ATP → 6 ADP + DNA DNA DSBs:p-MRN:p-S1981,Ac-K3016-ATM:KAT5:K63PolyUb-K14,K16,p-S139-H2AFX,Me2K21-HIST1H4A-Nucleosome:p-5T-MDC1:p-S102-WHSC1:RNF8:Zn2+:SUMO1:p-T4827-HERC2:UBE2N:UBE2V2:RNF168:PIAS4:p-S25,S1778-TP53BP1:p-4S,2T-BRCA1-A complex
Takes place in: nucleoplasm
Catalysed by: DNA DNA DSBs:p-MRN:p-S1981,Ac-K3016-ATM:KAT5:K63PolyUb-K14,K16,p-S139-H2AFX,Me2K21-HIST1H4A-Nucleosome:p-5T-MDC1:p-S102-WHSC1:RNF8:Zn2+:SUMO1:p-T4827-HERC2:UBE2N:UBE2V2:RNF168:PIAS4:p-S25,S1778-TP53BP1:BRCA1-A complex, protein serine/threonine kinase activity (active unit: p-S1981,Ac-K3016-ATM) (EC 2.7.11.-)
ATM phosphorylates BRCA1 at serine residues S1387, S1423, S1457, and S1524 (Cortez et al. 1999, Gatei et al. 2000). At least a fraction of these sites and some additional BRCA1 SQ/TQ sites can also be phosphorylated by ATR (Tibbetts et al. 2000). ATM also phosphorylates BARD1, the heterodimerization partner of BRCA1, at threonine residues T714 and T734 (Kim et al. 2006).
Where:
  DNA DNA DSBs:p-MRN:p-S1981,Ac-K3016-ATM:KAT5:K63PolyUb-K14,K16,p-S139-H2AFX,Me2K21-HIST1H4A-Nucleosome:p-5T-MDC1:p-S102-WHSC1:RNF8:Zn2+:SUMO1:p-T4827-HERC2:UBE2N:UBE2V2:RNF168:PIAS4:p-S25,S1778-TP53BP1:p-4S,2T-BRCA1-A complex = complex of DNA DNA DSBs:p-MRN:p-S1981,Ac-K3016-ATM:KAT5:K63PolyUb-K14,K16,p-S139-H2AFX,Me2K21-HIST1H4A-Nucleosome:p-5T-MDC1:p-S102-WHSC1:RNF8:Zn2+:SUMO1:p-T4827-HERC2:UBE2N:UBE2V2:RNF168:PIAS4:p-S25,S1778-TP53BP1, p-4S,2T-BRCA1-A Complex
  p-4S,2T-BRCA1-A Complex = complex of BRCC3, UIMC1, p-S1387,S1423,S1457,S1524-BRCA1:p-T714,T734-BARD1, p-S406-ABRA1 (ABRAXAS1), BRE (BABAM2), BABAM1
  p-S1387,S1423,S1457,S1524-BRCA1:p-T714,T734-BARD1 = any of K6PolyUb,p-5S-BRCA1:K6PolyUb,p-2T-BARD1, p-S1387,S1423,S1457,S1524-BRCA1:p-T714,T734-BARD1
  K6PolyUb,p-5S-BRCA1:K6PolyUb,p-2T-BARD1 = complex of K6PolyUb,p-T714,T734-BARD1, K6PolyUb,p-S1387,S1423,S1457,S1524-BRCA1
  K6PolyUb,p-T714,T734-BARD1: with ubiquitinylated lysine, O-phospho-L-threonine at 714, O-phospho-L-threonine at 734
  K6PolyUb,p-S1387,S1423,S1457,S1524-BRCA1: with ubiquitinylated lysine, O-phospho-L-serine at 1387, O-phospho-L-serine at 1423, O-phospho-L-serine at 1457, O-phospho-L-serine at 1524
PMID: 11114888, 10550055, 10866324, 16651405
Leads to: step 30

Pathway: Recruitment and ATM-mediated phosphorylation of repair and signaling proteins at DNA double strand breaks
Reactome R-HSA-5693565